Cobalamin regulon
Deinococcus deserti VCD115, RegPrecise 3

Biological process: Cobalamin biosynthesis
Effector: Adenosylcobalamin
Regulator family: RF00174
Regulog: Cobalamin - Deinococcus-Thermus
Regulator type: RNA regulatory element
Size: 20 genes in 2 operons
Method: comparative genomics reconstruction; positions are relative to the first gene's start codon

Regulated operons:
Operon btuF-btuR-cbiE-cbiXC-cbiD-cbiL-cbiF-cbiG-cbiHJ-cobW-hoxN-bluB-cobN-chlID-cbiA-cbiB
  Element: GGAAGTCCGGTGAGA... at -242 (score 41.2)
  btuF (Deide_2p01550): Vitamin B12 ABC transporter, B12-binding component BtuF
  btuR (Deide_2p01560): Cob(I)alamin adenosyltransferase (EC 2.5.1.17)
  cbiE (Deide_2p01570): Cobalt-precorrin-6y C5-methyltransferase (EC 2.1.1.-)
  cbiXC (Deide_2p01580): Sirohydrochlorin cobaltochelatase (EC 4.99.1.3) / Cobalt-precorrin-8x methylmutase (EC 5.4.1.2)
  cbiD (Deide_2p01590): Cobalt-precorrin-6 synthase, anaerobic
  cbiL (Deide_2p01600): Cobalt-precorrin-2 C20-methyltransferase (EC 2.1.1.130)
  cbiF (Deide_2p01610): Cobalt-precorrin-4 C11-methyltransferase (EC 2.1.1.133)
  cbiG (Deide_2p01620): Cobalamin biosynthesis protein CbiG
  cbiHJ (Deide_2p01630): Cobalt-precorrin-3b C17-methyltransferase / Cobalt-precorrin-6x reductase (EC 1.3.1.54)
  cobW (Deide_2p01640): Cobalamin synthesis protein
  hoxN (Deide_2p01650): HoxN/HupN/NixA family cobalt transporter
  bluB (Deide_2p01660): Cob(II)yrinic acid a,c-diamide reductase
  cobN (Deide_2p01670): Cobaltochelatase, CobN subunit
  chlID (Deide_2p01680): Cobalt chelatase, ChlI subunit / Cobalt chelatase, ChlD subunit
  cbiA (Deide_2p01690): Cobyrinic acid a,c-diamide synthase
  cbiB (Deide_2p01700): Adenosylcobinamide-phosphate synthase (EC 6.3.1.10)
Operon btuF-btuC-btuD-COG3411
  Element: GGAAGCAGGTGAAGA... at -274 (score 25.5)
  btuF (Deide_02140): Vitamin B12 ABC transporter, B12-binding component BtuF
  btuC (Deide_02150): Vitamin B12 ABC transporter, permease component
  btuD (Deide_02160): Vitamin B12 ABC transporter, ATP-binding component
  COG3411 (Deide_02170): Thioredoxin domain protein
